MNXR154410: O antigen group O:45 fucose O acetylase

Reaction: Und-P-N-acetylglucosamine(beta1->3)galactose((alpha1->2)fucose)(beta1->4)ribose(alpha1->3)fucose(beta1->4)glucose (MNXM1094381) + acetyl-CoA (MNXM1104266) = Cytoplasmic O antigen group O:45 repeat unit on undecaprenyl diphosphate carrier (MNXM1094382) + CoA (MNXM727276)
Not balanced or not checked.
Compounds:
- Und-P-N-acetylglucosamine(beta1->3)galactose((alpha1->2)fucose)(beta1->4)ribose(alpha1->3)fucose(beta1->4)glucose (MNXM1094381; biggM:udcdpglcnac_b1_3_gal_a1_2_fuc_b1_4_rib_a1_3_fuc_b1_4_glc)
- acetyl-CoA (MNXM1104266; chebi:57288), C23H34N7O17P3S, charge -4, SMILES CC(=O)SCCNC(=O)CCNC(=O)[C@H](O)C(C)(C)COP(=O)([O-])OP(=O)([O-])OC[C@H]1O[C@@H](N2C=NC3=C2N=CN=C3N)[C@H](O)[C@@H]1OP(=O)([O-])[O-]
- Cytoplasmic O antigen group O:45 repeat unit on undecaprenyl diphosphate carrier (MNXM1094382; biggM:udcdpglcnac_b1_3_gal_a1_2_fuc_b1_4_rib_a1_3_fucac_b1_4_glc)
- CoA (MNXM727276; chebi:57287), C21H32N7O16P3S, charge -4, SMILES CC(C)(COP(=O)([O-])OP(=O)([O-])OC[C@H]1O[C@@H](N2C=NC3=C2N=CN=C3N)[C@H](O)[C@@H]1OP(=O)([O-])[O-])[C@@H](O)C(=O)NCCC(=O)NCCS

The same reaction in each source database:
- BiGG ACTOA45 (O antigen group O:45 fucose O acetylase): Coenzyme A + H+ + Cytoplasmic O antigen group O:45 repeat unit on undecaprenyl diphosphate carrier = Acetyl-CoA + Und-P-N-acetylglucosamine(beta1->3)galactose((alpha1->2)fucose)(beta1->4)ribose(alpha1->3)fucose(beta1->4)glucose
